trim36is involved in neural tube somite and notochord development in Xenopus
GO-CAM causal activity model. Organism: Xenopus tropicalis.
Gene products: dnd1, trim36

Activities:
1. microtubule binding, enabled by trim36 [PMID 19675128]
   occurs in: cell cortex [PMID 23615278]
   part of: dorsal/ventral axis specification (input dnd1) [PMID 19675128]
2. activity of trim36 [PMID 19675128]
   is causally upstream of or within notochord morphogenesis [PMID 19675128]
3. activity of trim36 [PMID 19675128]
   is causally upstream of or within somite development [PMID 19675128]
4. activity of trim36 [PMID 19675128]
   is causally upstream of, positive effect (+) oocyte microtubule cytoskeleton organization [PMID 19675128]